MNXR134218: reaction in the MetaNetX namespace

Reaction: glutathione disulfide = 2 glutathione
Not balanced or not checked.
Compounds:
- glutathione disulfide (MNXM1371191; chebi:58297), C20H30N6O12S2, charge -2, SMILES [NH3+][C@@H](CCC(=O)N[C@@H](CSSC[C@H](NC(=O)CC[C@H]([NH3+])C(=O)[O-])C(=O)NCC(=O)[O-])C(=O)NCC(=O)[O-])C(=O)[O-]
- glutathione (MNXM490899; chebi:57925), C10H16N3O6S, charge -1, SMILES [NH3+][C@@H](CCC(=O)N[C@@H](CS)C(=O)NCC(=O)[O-])C(=O)[O-]
EC numbers: 1.8.4.-

The same reaction in each source database:
- ModelSEED rxn00353: 2 GSH = 2 H+ + Oxidized glutathione
